High-affinity branched-chain amino acid transport system permease protein livM (livM, PA1072); also called LIV-I protein M

Organism: Pseudomonas aeruginosa PAO1
Location: Cell inner membrane; Multi-pass membrane protein
General function: Involved in transporter activity
Specific function: Part of the binding-protein-dependent transport system for branched-chain amino acids. Probably responsible for the translocation of the substrates across the membrane

Reactions
L-Valine + Adenosine triphosphate + Water => L-Valine + Adenosine diphosphate + Pyrophosphate + Hydrogen ion + ADP
L-Isoleucine + Adenosine triphosphate + Water => L-Isoleucine + Adenosine diphosphate + Phosphate + Hydrogen ion + ADP
L-cysteine[cytosol] => L-cysteine[periplasm]

Metabolites
Adenosine triphosphate; ADP; Hydrogen ion; L-Alanine; L-Isoleucine; L-Leucine; L-Threonine; L-Valine; Phosphate; Water

Gene Ontology
Component: cell part; membrane
Function: transporter activity
Process: establishment of localization; transport